Organism: Homo sapiens
Category: Drug Action

Compounds and other labels in the diagram:
Melatonin

Pathway: Melatonin Drug Metabolism Action Pathway (PW145157)